# COVID-19 Causal Network (part 1 of 6)
Organism: Homo sapiens
SIGNOR pathway: SIGNOR-CCNView

Causal relations, from stimulus to outcome:
- SMAD3 (SMAD family member 3) is a component of SMAD3/SMAD4 (complex).
  Evidence (PMID 9843571; Homo sapiens): TGF-beta treatment initiates a kinase cascade that results in the phosphorylation of Smad3, followed by its heteromerization with Smad4 and subsequent translocation into the nucleus.
- ACE2 (Angiotensin-converting enzyme 2) is a component of CoV2 Spike protein-ACE2 (complex).
  Evidence (PMID 32155444; Chlorocebus aethiops, Vero cell): We report here that ACE2 could mediate SARS-CoV-2 S-mediated entry into cells, establishing it as a functional receptor for this newly emerged coronavirus. The SARS-CoV-2 SB engages human ACE2 (hACE2) with comparable affinity to SARS-CoV SB from viral isolates associated with the 2002–2003 epidemic (i.e., binding with high affinity to hACE2). Tight binding to hACE2 could partially explain the efficient transmission of SARS-CoV-2 in humans, as was the case for SARS-CoV.
- S (Spike glycoprotein, Severe acute respiratory syndrome coronavirus 2) is a component of CoV2 Spike protein-ACE2 (complex).
  Evidence (PMID 32155444; Chlorocebus aethiops, Vero cell): We report here that ACE2 could mediate SARS-CoV-2 S-mediated entry into cells, establishing it as a functional receptor for this newly emerged coronavirus. The SARS-CoV-2 SB engages human ACE2 (hACE2) with comparable affinity to SARS-CoV SB from viral isolates associated with the 2002–2003 epidemic (i.e., binding with high affinity to hACE2). Tight binding to hACE2 could partially explain the efficient transmission of SARS-CoV-2 in humans, as was the case for SARS-CoV.
- aloxistatin (chemical) down-regulates the activity of CTSL by chemical inhibition.
  Evidence (PMID 32142651; Homo sapiens, HEK-293 cell): Full inhibition was attained when camostat mesylate and E-64d, an inhibitor of CatB/L, were added (Figure 4A; Figure S3B), indicating that SARS-2-S can use both CatB/L as well as TMPRSS2 for priming in these cell lines.
- aloxistatin (chemical) down-regulates the activity of CTSB by chemical inhibition.
  Evidence (PMID 32142651; Homo sapiens, HEK-293 cell): Full inhibition was attained when camostat mesylate and E-64d, an inhibitor of CatB/L, were added (Figure 4A; Figure S3B), indicating that SARS-2-S can use both CatB/L as well as TMPRSS2 for priming in these cell lines.
- chloroquine (chemical) down-regulates the quantity of TNF (indirect).
  Evidence (PMID 32283152; Homo sapiens): Chloroquine inhibits the production and release of TNF and IL-6, which indicates that chloroquine may suppress the cytokine storm in patients infected with COVID-19.
- chloroquine (chemical) down-regulates the activity of ACE2 by chemical inhibition.
  Evidence (PMID 32020029; Chlorocebus aethiops): Chloroquine is known to block virus infection by increasing endosomal pH required for virus/cell fusion, as well as interfering with the glycosylation of cellular receptors of SARS-CoV. Our time-of-addition assay demonstrated that chloroquine functioned at both entry, and at post-entry stages of the 2019-nCoV infection in Vero E6 cells
- chloroquine (chemical) down-regulates the quantity of IL6 (indirect).
  Evidence (PMID 32283152; Homo sapiens): Chloroquine inhibits the production and release of TNF and IL-6, which indicates that chloroquine may suppress the cytokine storm in patients infected with COVID-19.
- 4E2RCat (chemical) down-regulates the activity of EIF4E by chemical inhibition.
  Evidence (PMID 21507972; Homo sapiens, epithelial cell): Characterization of 4E2RCat, an inhibitor of eIF4E-eIF4G interaction. Herein we describe a molecule from this screen that prevents the interaction between eIF4E (the cap-binding protein) and eIF4G (a large scaffolding protein), inhibiting cap-dependent translation. This inhibitor significantly decreased human coronavirus 229E (HCoV-229E) replication, reducing the percentage of infected cells and intra- and extracellular infectious virus titers.
- Camostat (chemical) down-regulates the activity of TMPRSS2 by chemical inhibition.
  Evidence (PMID 32142651; Homo sapiens, CACO-2 cell): Indeed, the clinically proven serine protease inhibitor camostat mesylate, which is active against TMPRSS2 (Kawase et al., 2012), partially blocked SARS-2-S-driven entry into Caco-2 (Figure S3 B) and Vero-TMPRSS2 cells (Figure 4 A). Full inhibition was attained when camostat mesylate and E-64d, an inhibitor of CatB/L, were added (Figure 4A; Figure S3B), indicating that SARS-2-S can use both CatB/L as well as TMPRSS2 for priming in these cell lines.
- ORF4b (Non-structural protein ORF4b, Betacoronavirus England 1) down-regulates the activity of IKBKE by binding.
  Evidence (PMID 26631542; Homo sapiens): Previous studies have shown that MERS-CoV ORF4b antagonizes the early antiviral alpha/beta interferon (IFN-α/β) response, which may significantly contribute to MERS-CoV pathogenesis; however, the underlying mechanism is poorly understood. Here, we found that ORF4b in the cytoplasm could specifically bind to TANK binding kinase 1 (TBK1) and IκB kinase epsilon (IKKε), suppress the molecular interaction between mitochondrial antiviral signaling protein (MAVS) and IKKε, and inhibit IFN regulatory factor 3 (IRF3) phosphorylation and subsequent IFN-β production. these results indicate that MERS-CoV ORF4b inhibits the induction of type I IFN through a direct interaction with IKKε/TBK1 in the cytoplasm
- ORF4b (Non-structural protein ORF4b, Betacoronavirus England 1) down-regulates the activity of TBK1 by binding.
  Evidence (PMID 26631542; Homo sapiens, HEK-293 cell): Previous studies have shown that MERS-CoV ORF4b antagonizes the early antiviral alpha/beta interferon (IFN-α/β) response, which may significantly contribute to MERS-CoV pathogenesis; however, the underlying mechanism is poorly understood. Here, we found that ORF4b in the cytoplasm could specifically bind to TANK binding kinase 1 (TBK1) and IκB kinase epsilon (IKKε), suppress the molecular interaction between mitochondrial antiviral signaling protein (MAVS) and IKKε, and inhibit IFN regulatory factor 3 (IRF3) phosphorylation and subsequent IFN-β production. these results indicate that MERS-CoV ORF4b inhibits the induction of type I IFN through a direct interaction with IKKε/TBK1 in the cytoplasm
- EGF (Pro-epidermal growth factor) up-regulates the activity of EGFR by binding.
  Evidence (PMID 12297050; Homo sapiens): Epidermal growth factor (egf) regulates cell proliferation and differentiation by binding to the egf receptor (egfr) extracellular region, comprising domains i-iv, with the resultant dimerization of the receptor tyrosine kinase.
- EGF up-regulates EGFR by binding.
  Evidence (PMID 12648462; Homo sapiens): The mammalian ligands that bind the egf receptor (egfr [her1, erb-b1]) include egf, transforming growth factor- (tgf), heparin-binding egf-like growth factor (hb-egf), amphiregulin (ar), betacellulin (btc), epiregulin (epr), and epigen
- TGFB1 (Transforming growth factor beta-1 proprotein) up-regulates the activity of TGFB1 by binding.
  Evidence (PMID 16885528; Homo sapiens): The active form of TGF-beta is a dimer stabilized by hydrophobic interactions and usually further strengthened by an intersubunit disulfide bridge.
- TGFB1 up-regulates TGFBR1 by binding.
  Evidence (PMID 26194464; Homo sapiens): TGF-b ligands bind to TGF-b type II receptor (TbRII), which transphosphorylates and activates TGF-b type I receptor (TbRI).
- TGFB1 up-regulates the activity of PI3K (complex) by binding.
  Evidence (PMID 19114990; Homo sapiens): While association of the TGF_RI receptor with p85 requires TGF-_ stimulation.
- TGFB1 up-regulates the activity of TGFBR1 by binding.
  Evidence (PMID 22326956; Homo sapiens): TGF-beta signaling mediates a wide range of biological activities in development and disease. TGF-beta ligands signal through heterodimeric type I and type II receptors (TGF-beta receptor type I [TbetaRI, also known as ALK5 and TGFBR1] and TbetaRII) that are members of the serine/threonine kinase family.
  Evidence (PMID 22703233; Homo sapiens): TGFbeta signals are transmitted via a cell surface receptor complex consisting of the TGFbeta type I receptor (TbetaRI) and TGFbeta type II receptor (TbetaRII). To initiate signal transduction, TGFbeta binds to TbetaRII, which in turn recruits TbetaRI, leading to the formation of a tetrameric receptor complex.
  Evidence (PMID 22326956; Homo sapiens): In Tgfbr2fl/fl control MEPM cells, radioactive TGF-β2 ligands (12.5 kDa) bind to TβRI (53 kDa), TβRII (70 kDa), and TβRIII (100–200 kDa, highly glycosylated molecule) and form the ligand-receptor complexes of TβRI::TGF-β2 (65.5 kDa), TβRII::TGF-β2 (82.5 kDa), and TβRIII::TGF-β2 (112.5–212.5 kDa)
- TGFB1 up-regulates TGFBR2 by binding.
  Evidence (PMID 26194464; Homo sapiens): TGF-b ligands bind to TGF-b type II receptor (TbRII), which transphosphorylates and activates TGF-b type I receptor (TbRI).
- TGFB1 up-regulates NfKb-p65/p50 (complex) (indirect).
  Evidence (PMID 18586026; Homo sapiens): These data show that tgf-beta-induced nf-kappab activation is through tak1/mek-mediated aktactivation, which is essential for tgf-beta to support of osteoclast survival
- TGFB1 up-regulates the activity of TGFBR2 by binding.
  Evidence (PMID 1310899; Chlorocebus aethiops, COS cell): A cdna encoding the tgf-beta type ii receptor protein has been isolated by an expression cloning strategy. The cloned cdna, when transfected into cos cells, leads to overexpression of an approximately 80 kd protein that specifically binds radioiodinated tgf-beta 1. Excess tgf-beta 1 competes for binding of radioiodinated tgf-beta 1 in a dose-dependent manner and is more effective than tgf-beta 2.
- Papain-like proteinase (Replicase polyprotein 1ab, Severe acute respiratory syndrome-related coronavirus) down-regulates the activity of IRF3 by binding.
  Evidence (PMID 17761676; Homo sapiens): PLpro interacts with IRF-3, and inhibits the phosphorylation and nuclear translocation of IRF-3, thereby disrupting the activation of type I IFN responses through either Toll-like receptor 3 or retinoic acid inducible gene I/melanoma differentiation-associated gene 5 pathways.
- Papain-like proteinase (Replicase polyprotein 1ab, Severe acute respiratory syndrome-related coronavirus) down-regulates the activity of TRAF6 by deubiquitination.
  Evidence (PMID 31226023; Homo sapiens): Also, SARS-CoVPLPro catalyzed deubiquitination ofTNF-receptor-associatedfactor3(TRAF3)and TRAF6, thereby suppressing IFN-I and proinflammatory cytokines induced by TLR7 agonist
- Papain-like proteinase (Replicase polyprotein 1ab, Severe acute respiratory syndrome-related coronavirus) down-regulates the activity of TRAF3 by deubiquitination.
  Evidence (PMID 31226023; Homo sapiens): Overexpressing PLPro of SARS-CoV or MERS-CoV significantly reduced the expression of IFN-β and proinflammatory cytokines in MDA5-stimulated 293T cells (83).Also, SARS-CoVPLPro catalyzed deubiquitination of TNF-receptor-associated factor3 (TRAF3) and TRAF6, thereby suppressing IFN-I and proinflammatory cytokines induced by TLR7 agonist (63). The deubiquitinating activity of SARS-CoV PLPro also suppressed a constitutively active phosphomimetic IRF3, suggesting its involvement in the postactivation signaling of IRF3
- Papain-like proteinase (Replicase polyprotein 1ab, Severe acute respiratory syndrome-related coronavirus) down-regulates the activity of IRF3 by deubiquitination.
  Evidence (PMID 25481026; Homo sapiens): Here we show that PLpro also inhibits IRF3 activation at a step after phosphorylation and that this inhibition is dependent on the de-ubiquitination (DUB) activity of PLpro. We found that PLpro is able to block the type I IFN induction of a constitutively active IRF3, but does not inhibit IRF3 dimerization, nuclear localization or DNA binding. However, inhibition of PLpro's DUB activity by mutagenesis blocked the IRF3 inhibition activity of PLpro, suggesting a role for IRF3 ubiquitination in induction of a type I IFN innate immune response.
- Papain-like proteinase (Replicase polyprotein 1ab, Severe acute respiratory syndrome-related coronavirus) down-regulates the activity of STING1 by binding.
  Evidence (PMID 22312431; Homo sapiens): Here we show that human coronavirus (HCoV) NL63 and severe acute respiratory syndrome (SARS) CoV papain-like proteases (PLP) antagonize innate immune signaling mediated by STING (stimulator of interferon genes, also known as MITA/ERIS/MYPS). STING resides in the endoplasmic reticulum and upon activation, forms dimers which assemble with MAVS, TBK-1 and IKKε, leading to IRF-3 activation and subsequent induction of interferon (IFN). We found that expression of the membrane anchored PLP domain from human HCoV-NL63 (PLP2-TM) or SARS-CoV (PLpro-TM) inhibits STING-mediated activation of IRF-3 nuclear translocation and induction of IRF-3 dependent promoters. Both catalytically active and inactive forms of CoV PLPs co-immunoprecipitated with STING
- Uridylate-specific endoribonuclease (Replicase polyprotein 1ab, Severe acute respiratory syndrome-related coronavirus) down-regulates the activity of IFIH1 (indirect).
  Evidence (PMID 28158275; Homo sapiens): Here we show that the coronavirus endonuclease (EndoU) activity is key to prevent early induction of double-stranded RNA (dsRNA) host cell responses. Replication of EndoU-deficient coronaviruses is greatly attenuated in vivo and severely restricted in primary cells even during the early phase of the infection. Collectively our results demonstrate that the coronavirus EndoU efficiently prevents simultaneous activation of host cell dsRNA sensors, such as Mda5, OAS and PKR. It is thus tempting to propose that viral dsRNA represents the natural substrate of the coronavirus EndoU. However, it remains to be determined which kind of viral dsRNA is cleaved by the EndoU or triggers Mda5, OAS, and PKR activation.
- Uridylate-specific endoribonuclease (Replicase polyprotein 1ab, Severe acute respiratory syndrome-related coronavirus) down-regulates the activity of EIF2AK2 (indirect).
  Evidence (PMID 28158275; Homo sapiens): Here we show that the coronavirus endonuclease (EndoU) activity is key to prevent early induction of double-stranded RNA (dsRNA) host cell responses. Replication of EndoU-deficient coronaviruses is greatly attenuated in vivo and severely restricted in primary cells even during the early phase of the infection. Collectively our results demonstrate that the coronavirus EndoU efficiently prevents simultaneous activation of host cell dsRNA sensors, such as Mda5, OAS and PKR. It is thus tempting to propose that viral dsRNA represents the natural substrate of the coronavirus EndoU. However, it remains to be determined which kind of viral dsRNA is cleaved by the EndoU or triggers Mda5, OAS, and PKR activation.
- N (Nucleoprotein, Severe acute respiratory syndrome coronavirus 2) down-regulates the activity of G3BP1 by binding.
  Evidence (PMID 32353859; Homo sapiens): N targets stress granule protein G3BP1, an essential antiviral protein which is known to induce innate immune response through multiple mechanisms
- FASLG (Tumor necrosis factor ligand superfamily member 6) up-regulates the activity of FAS by binding.
  Evidence (PMID 14965271; Homo sapiens): Fas (CD95) is activated by its natural ligand FasL
  Evidence (PMID 9228058; Homo sapiens, HEK-293 cell, kidney): The death-inducing receptor fas is activated when cross-linked by the type ii membrane protein faslg (fasl)
- M (Membrane protein, Severe acute respiratory syndrome-related coronavirus) up-regulates Apoptosis (phenotype) (indirect).
  Evidence (PMID 16845612; Homo sapiens, lung fibroblast cell line): Co-transfection of M and N enhances the induction of apoptosis by M or N alone, which also suggests that the structural proteins of SARS-CoV may play an important role not only in the process of invasion but also in the pathogenetic process in cells.
- M (Membrane protein, Severe acute respiratory syndrome-related coronavirus) up-regulates the activity of CASP9 (indirect).
  Evidence (PMID 25271362; Homo sapiens): Taken together, our results demonstrated that expression of M-protein causes activation of both caspases 8 and 9 via the PKB/Akt signalling cascades.
- M (Membrane protein, Severe acute respiratory syndrome-related coronavirus) up-regulates the activity of CASP8 (indirect).
  Evidence (PMID 25271362; Homo sapiens): Taken together, our results demonstrated that expression of M-protein causes activation of both caspases 8 and 9 via the PKB/Akt signalling cascades.
- M (Membrane protein, Severe acute respiratory syndrome-related coronavirus) down-regulates the activity of IKK-complex (complex) by binding.
  Evidence (PMID 17705188; Chlorocebus aethiops): Together, these results indicate that SARS-CoV M suppresses NF-kappaB activity probably through a direct interaction with IKKbeta, resulting in lower Cox-2 expression.
- M (Membrane protein, Severe acute respiratory syndrome-related coronavirus) down-regulates the activity of AKT (protein family) (indirect).
  Evidence (PMID 25271362; Homo sapiens, HEK-293FT cell): Consistent with our previous result, we detected a reduced phosphorylated PKB/Akt level and diminished PKB/Akt activity in mammalian cells expressing M-protein.
- 3a (ORF3a protein, Severe acute respiratory syndrome-related coronavirus) up-regulates the activity of Apoptosis (phenotype) (indirect).
  Evidence (PMID 15958670; Chlorocebus aethiops): These results indicated that the 3a protein induced apoptosis in Vero E6 cells.
- 3a (ORF3a protein, Severe acute respiratory syndrome-related coronavirus) up-regulates the activity of CASP9 (indirect).
  Evidence (PMID 18632968; Homo sapiens): Thus, caspase-9 activation and cytochrome c release in cells expressing the 3a protein indicated that this viral protein also activates the intrinsic pathway of apoptosis.
- 3a (ORF3a protein, Severe acute respiratory syndrome-related coronavirus) up-regulates the activity of CYCS (indirect).
  Evidence (PMID 18632968; Homo sapiens): Thus, caspase-9 activation and cytochrome c release in cells expressing the 3a protein indicated that this viral protein also activates the intrinsic pathway of apoptosis.
- 3a (ORF3a protein, Severe acute respiratory syndrome-related coronavirus) up-regulates the activity of NLRP3 inflammasome (complex) (indirect).
  Evidence (PMID 30761102; Homo sapiens, HeLa cell): We found that the ion channel activity of SARS-CoV 3a protein is essential for activation of the NLRP3 inflammasome. In addition, both K+ efflux and mitochondrial ROS production are required for SARS-CoV 3a-mediated IL-1β secretion. In the case of SARS-CoV, the viroporin E forms forms Ca2+-permeable ion channels and activates the NLRP3 inflammasome.the 3a protein of SARS-CoV has the ability to induce the NLRP3 inflammasome activation by multiple mechanisms.
- 3a (ORF3a protein, Severe acute respiratory syndrome-related coronavirus) down-regulates the quantity of IFNAR (complex) (indirect).
  Evidence (PMID 20020050; Homo sapiens): The 3a protein was found to induce serine phosphorylation within the IFN alpha-receptor subunit 1 (IFNAR1) degradation motif and to increase IFNAR1 ubiquitination. Confocal microscopic analysis showed increased translocation of IFNAR1 into the lysosomal compartment and flow cytometry showed reduced levels of IFNAR1 in 3a-expressing cells. These results provide further mechanistic details of the pro-apoptotic effects of the SARS-CoV 3a protein, and suggest a potential role for it in attenuating interferon responses and innate immunity.
- 3a (ORF3a protein, Severe acute respiratory syndrome-related coronavirus) up-regulates the activity of p38 (protein family) (indirect).
  Evidence (PMID 18632968; Homo sapiens, HuH-7 cell): Severe Acute Respiratory Syndrome Coronavirus 3a Protein Activates the Mitochondrial Death Pathway Through p38 MAP Kinase Activation
- 3b (ORF3b protein, Severe acute respiratory syndrome-related coronavirus) up-regulates the activity of Apoptosis (phenotype) (indirect).
  Evidence (PMID 16965829; Chlorocebus aethiops): Over-expression of severe acute respiratory syndrome coronavirus 3b protein induces both apoptosis and necrosis in Vero E6 cells
- 3b (ORF3b protein, Severe acute respiratory syndrome-related coronavirus) up-regulates the activity of MAP2K4 (indirect).
  Evidence (PMID 21561061; Homo sapiens): An enhanced phosphorylation of JNK and MEK4 was observed in cells expressing 3b ascompared to control cells expressing GFP
- 3b (ORF3b protein, Severe acute respiratory syndrome-related coronavirus) down-regulates the activity of IRF3 (indirect).
  Evidence (PMID 17108024; Homo sapiens): The data presented here indicate that N protein inhibits interferon production, while ORF 3b and ORF 6 proteins are able to inhibit both interferon production and interferon signaling. IRF-3 activation is inhibited in cells that express ORF 3b, ORF 6, or N protein, and NF-κB is inhibited in cells expressing N protein.ORF 3b, ORF 6, and N proteins all effectively inhibit phosphorylation of IRF-3.SARS-CoV ORF 3b, ORF 6, and N proteins all inhibit activation of IRF-3 by phosphorylation and binding of IRF-3 to a promoter with IRF-3 binding sites.
- 3b (ORF3b protein, Severe acute respiratory syndrome-related coronavirus) up-regulates the activity of AP1 (complex) (indirect).
  Evidence (PMID 21561061; Homo sapiens): SARS-CoV Accessory Protein 3b Induces AP-1 TranscriptionalActivity
- 3b (ORF3b protein, Severe acute respiratory syndrome-related coronavirus) up-regulates the activity of ERK1/2 (protein family) (indirect).
  Evidence (PMID 21561061; Homo sapiens): 3b Augments c-Fos Levels by Activating the ERK Pathway.   An increase of∼2.0-fold inphospho ERK (Thr-202/Tyr-204) levels in 3b-expressing Huh7cells as compared to GFP-transfected control cells (Figure 4a)was observed. This increase in phospho ERK levels was also
- 3b (ORF3b protein, Severe acute respiratory syndrome-related coronavirus) up-regulates the activity of JNK (protein family) (indirect).
  Evidence (PMID 21561061; Homo sapiens): An enhanced phosphorylation of JNK and MEK4 was observed in cells expressing 3b ascompared to control cells expressing GFP
- 3b (ORF3b protein, Severe acute respiratory syndrome-related coronavirus) represses the expression of Interferon-type-I (protein family) by transcriptional regulation (indirect).
  Evidence (PMID 17108024): The data presented here indicate that N protein inhibits interferon production, while ORF 3b and ORF 6 proteins are able to inhibit both interferon production and interferon signaling.
- 6 (ORF6 protein, Severe acute respiratory syndrome-related coronavirus) up-regulates Apoptosis (phenotype) (indirect).
  Evidence (PMID 18708124; Chlorocebus aethiops): A SARS-CoV protein, ORF-6, induces caspase-3 mediated, ER stress and JNK-dependent apoptosis
- 6 (ORF6 protein, Severe acute respiratory syndrome-related coronavirus) down-regulates the activity of DDX58 (indirect).
  Evidence (PMID 32529952; Homo sapiens): Orf6 of both SARS-CoV and SARS-CoV-2 were able to inhibit type I (IFNα2 and IFNβ) and type III (IFNλ1 and IFNλ2/3) interferons secretion into cell culture supernatant upon Sendai virus infection (Figure 2(I–L)).Interferon beta luciferase assay showed that orf6 of both viruses were able to effectively inhibit RIG-I induced interferon production (Figure 2(B)). These altogether supported the notion that SARS-CoV-2 is a potent interferon antagonist.
- 6 (ORF6 protein, Severe acute respiratory syndrome-related coronavirus) down-regulates the activity of IRF3 (indirect).
  Evidence (PMID 17108024; Homo sapiens): The data presented here indicate that N protein inhibits interferon production, while ORF 3b and ORF 6 proteins are able to inhibit both interferon production and interferon signaling. IRF-3 activation is inhibited in cells that express ORF 3b, ORF 6, or N protein, and NF-κB is inhibited in cells expressing N protein.ORF 3b, ORF 6, and N proteins all effectively inhibit phosphorylation of IRF-3.SARS-CoV ORF 3b, ORF 6, and N proteins all inhibit activation of IRF-3 by phosphorylation and binding of IRF-3 to a promoter with IRF-3 binding sites.
- 6 (ORF6 protein, Severe acute respiratory syndrome-related coronavirus) represses the expression of Interferon-type-I (protein family) by transcriptional regulation (indirect).
  Evidence (PMID 17108024): The data presented here indicate that N protein inhibits interferon production, while ORF 3b and ORF 6 proteins are able to inhibit both interferon production and interferon signaling.
- 7a (ORF7a protein, Severe acute respiratory syndrome-related coronavirus) up-regulates Apoptosis (phenotype) (indirect).
  Evidence (PMID 15564512; Homo sapiens, A-549 cell): 7a induces apoptosis via a caspase-dependent pathway and in cell lines derived from different organs, including lung, kidney, and liver.   The overexpression of HA-tagged 7a (7a-HA) induces apoptosis in 293T (human kidney epithelial) cells, as evidenced by an increase in caspase-3 protease activity, a hallmark of apoptosis, which is comparable to that caused by the overexpression of BAX, a proapoptotic member of the Bcl-2 family
  Evidence (PMID 17686858; Chlorocebus aethiops, Vero cell): Cells expressing the ORF7a or ORF7b protein undergo apoptosis.
- 7a (ORF7a protein, Severe acute respiratory syndrome-related coronavirus) down-regulates the activity of BCL2L1 by binding.
  Evidence (PMID 17428862; Homo sapiens): In this study, we show that the overexpression of Bcl-XL, a prosurvival member of the Bcl-2 family, blocks 7a-induced apoptosis, suggesting that the mechanism for apoptosis induction by 7a is at the level of or upstream from the Bcl-2 family.
- 7a (ORF7a protein, Severe acute respiratory syndrome-related coronavirus) up-regulates the activity of p38 (protein family) (indirect).
  Evidence (PMID 16378980; Homo sapiens, HEK-293 cell): While there is a low level of activated p38 normally found in 293T cells, expression of 7a-protein stimulated larger amounts of activated p38 during the 24-h time course.
- 9b (ORF9b protein, Severe acute respiratory syndrome-related coronavirus) destabilizes TRAF3 (indirect).
  Evidence (PMID 25135833; Homo sapiens): SARS-coronavirus Open Reading frame-9b Suppresses Innate Immunity by Targeting Mitochondria and the MAVS/TRAF3/TRAF6 Signalosome. Acting on mitochondria, ORF-9b targets the mitochondrial-associated adaptor molecule MAVS signalosome by usurping PCBP2 and the HECT domain E3 ligase AIP4 to trigger the degradation of MAVS, TRAF3, and TRAF 6.
- 9b (ORF9b protein, Severe acute respiratory syndrome-related coronavirus) destabilizes MAVS (indirect).
  Evidence (PMID 25135833; Homo sapiens): SARS-coronavirus Open Reading frame-9b Suppresses Innate Immunity by Targeting Mitochondria and the MAVS/TRAF3/TRAF6 Signalosome. Acting on mitochondria, ORF-9b targets the mitochondrial-associated adaptor molecule MAVS signalosome by usurping PCBP2 and the HECT domain E3 ligase AIP4 to trigger the degradation of MAVS, TRAF3, and TRAF 6.
- 9b (ORF9b protein, Severe acute respiratory syndrome-related coronavirus) destabilizes TRAF6 (indirect).
  Evidence (PMID 25135833; Homo sapiens): SARS-coronavirus Open Reading frame-9b Suppresses Innate Immunity by Targeting Mitochondria and the MAVS/TRAF3/TRAF6 Signalosome. Acting on mitochondria, ORF-9b targets the mitochondrial-associated adaptor molecule MAVS signalosome by usurping PCBP2 and the HECT domain E3 ligase AIP4 to trigger the degradation of MAVS, TRAF3, and TRAF 6.
- E (Envelope small membrane protein, Severe acute respiratory syndrome-related coronavirus) up-regulates the activity of SDCBP by relocalization.
  Evidence (PMID 25122212; Chlorocebus aethiops): Overall, these results support the hypothesis that the interaction of E protein PBM with syntenin facilitates the recruitment of syntenin in the cytosol and leads to p38 MAPK activation.
- E (Envelope small membrane protein, Severe acute respiratory syndrome-related coronavirus) down-regulates the activity of ERN1 (indirect).
  Evidence (PMID 22028656; Chlorocebus aethiops, Vero cell): SARS-CoV E protein down-regulated the signaling pathway inositol-requiring enzyme 1 (IRE-1) of the unfolded protein response, but not the PKR-like ER kinase (PERK) or activating transcription factor 6 (ATF-6) pathways, and reduced cell apoptosis.
- E (Envelope small membrane protein, Severe acute respiratory syndrome-related coronavirus) down-regulates the activity of BCL2L1 (indirect).
  Evidence (PMID 16048439; Homo sapiens, JURKAT cell): SARS-CoV E protein induces apoptosis by 'sequestering' Bcl-xL to the membranes of ER and Golgi, where the SARS-CoV E protein is located. As a consequence, the existing balance between pro-survival protein Bcl-xL and pro-apoptotic proteins, including Bax and BH3-domain-only proteins, is tipped by SARS CoV E protein, so that sequestered Bcl-xL could not fulfil its normal function in inhibition of apoptosis.   This result implied that SARS-CoV E protein might induce T-cell apoptosis via a pathway antagonistic to the mitochondrion-dependent mechanism of Bcl-xL.
- E (Envelope small membrane protein, Severe acute respiratory syndrome-related coronavirus) up-regulates the activity of NLRP3 inflammasome (complex) (indirect).
  Evidence (PMID 32133002; Homo sapiens): Viroporins are small, highly hydrophobic proteins derived from viruses, which interact with membranes to modify the host cell's permeability to ions or other small molecules. Several viroporins are observed to localize to the Golgi apparatus and other cytoplasmic structures during viral infection.Examples include 2B proteins from EMCV, poliovirus, enterovirus 71 (EV71), and human rhinoviruses (HRV), the envelope (E) protein of severe acute respiratory syndrome coronavirus (SARS-CoV), as well as influenza virus M2 protein. These viroporins activate the NLRP3 inflammasome by inducing different ionic fluxes.N protein from SARS-CoV, cause the flux of calcium from intracellular storages to the cytosol, which is indispensable for NLRP3 activation
- E (Envelope small membrane protein, Severe acute respiratory syndrome-related coronavirus) up-regulates Apoptosis (phenotype) (indirect).
  Evidence (PMID 16048439; Homo sapiens, JURKAT cell): Overexpression of SARS-CoV E protein in T-cells promoted apoptosis
- E (Envelope small membrane protein, Severe acute respiratory syndrome-related coronavirus) up-regulates the activity of p38 (protein family) (indirect).
  Evidence (PMID 25122212; Mus musculus, lung): Interestingly, an increase in p38 MAPK activation was observed during infection with viruses containing E protein PBM, similarly to what was observed in the lungs of SARS-CoV-infected mice. These results indicated that the E protein PBM is involved in p38 MAPK activation in response to SARS-CoV infection.
- RACK1 (Small ribosomal subunit protein RACK1) up-regulates the activity of LARP4B by binding.
  Evidence (PMID 20573744; Homo sapiens, T-REx 293 cell): Here we show that LARP4B is a cytoplasmic protein that co-sediments with polysomes and accumulates upon stress induction in stress granules. Biochemical studies further show that the protein interacts with two key factors of the translational machinery, namely, the cytoplasmic poly(A) binding protein (PABPC1) and the receptor for activated C Kinase (RACK1). The biochemical and functional data of LARP4B presented in this study suggest a possible mode of action of LARP4B in translation. Assuming that LARP4B interacts with mRNA-associated PABPC1 and RACK1 simultaneously, it may form a bridge between the 3′ end of mRNAs and the initiating ribosome. This process would lead to mRNA circularization, possibly in an analogous way as it has been described for PABPC1 and eIF4G, the scaffold protein of the cap-binding complex.
- RACK1 up-regulates the activity of PPP2CA by binding.
  Evidence (PMID 24726876; Homo sapiens): RACK1 Mediates the Formation of the IRF3-RACK1-PP2A Complex and Promotes the Dephosphorylation of IRF3.Here we report that IRF3 is deactivated via dephosphorylation mediated by the serine and threonine phosphatase PP2A and its adaptor protein RACK1. The PP2A-RACK1 complex negatively regulated the IRF3 pathway after LPS or poly(I:C) stimulation or Sendai virus (SeV) infection.
- 8a (ORF8a protein, Severe acute respiratory syndrome-related coronavirus) down-regulates the activity of IRF3 by binding.
  Evidence (PMID 29294448; Homo sapiens): Accessory proteins 8b and 8ab of severe acute respiratory syndrome coronavirus suppress the interferon signaling pathway by mediating ubiquitin-dependent rapid degradation of interferon regulatory factor 3.We also found that proteins 8b and 8ab could physically interact with IRF3. Overexpression of 8b and 8ab resulted in the reduction of poly (I:C)-induced IRF3 dimerization and inhibition of the IFN-β signaling pathway.
- 8a (ORF8a protein, Severe acute respiratory syndrome-related coronavirus) up-regulates Apoptosis (phenotype) (indirect).
  Evidence (PMID 17597455; Homo sapiens, HuH-7 cell): Open Reading Frame 8a of the Human Severe Acute Respiratory Syndrome Coronavirus Not Only Promotes Viral Replication but Also Induces Apoptosis
- 7b (Protein non-structural 7b, Severe acute respiratory syndrome-related coronavirus) up-regulates Apoptosis (phenotype) (indirect).
  Evidence (PMID 17686858; Chlorocebus aethiops, Vero cell): Cells expressing the ORF7a or ORF7b protein undergo apoptosis.
- 8b (ORF8b protein, Severe acute respiratory syndrome-related coronavirus) down-regulates the activity of IRF3 by binding.
  Evidence (PMID 29294448; Homo sapiens): Accessory proteins 8b and 8ab of severe acute respiratory syndrome coronavirus suppress the interferon signaling pathway by mediating ubiquitin-dependent rapid degradation of interferon regulatory factor 3.We also found that proteins 8b and 8ab could physically interact with IRF3. This counteracting effect was partially mediated by protein 8b/8ab-induced degradation of IRF3 in a ubiquitin-proteasome-dependent manner. Taken together, we propose that SARS-CoV may exploit the unique functions of proteins 8b and 8ab as novel mechanisms to overcome the effect of IFN response during virus infection..
- 8b (ORF8b protein, Severe acute respiratory syndrome-related coronavirus) up-regulates the activity of NLRP3 inflammasome (complex) by binding.
  Evidence (PMID 31231549; Homo sapiens): We found that ORF8b triggers robust NLRP3 inflammasome activation and IL-1β release. NLRP3 activation was accompanied by direct binding of ORF8b to the LRR domain of NLRP3.
- SACM1L (Phosphatidylinositol-3-phosphatase SAC1) down-regulates the quantity of phosphatidylinositol 4-phosphate (small molecule) by chemical modification.
  Evidence (PMID 22253445; Chlorocebus aethiops): To investigate whether kinase activity could account for the different effects of the PI kinases on SARS-CoV S-mediated entry and to test whether PI4P lipids directly regulate viral entry independent of PI4KB, VeroE6 cells were transiently transfected with the SAC1 gene, a PI phosphatase that specifically converts PI4P lipids back to PI (27). These results indicate that PI4P is indispensable for SARS-CoV S-mediated entry and suggest that PI4KB mediates SARS-CoV S entry by regulating the level of cellular PI4P.
- SACM1L down-regulates Receptor_mediated_ endocytosis (phenotype) (indirect).
  Evidence (PMID 22253445; Chlorocebus aethiops, Vero cell): Ectopic Expression of Sac1 Phosphatase Inhibits SARS-CoV S-mediated Entry
- PI4KB (Phosphatidylinositol 4-kinase beta) up-regulates the quantity of phosphatidylinositol 4-phosphate (small molecule) by chemical modification.
  Evidence (PMID 22253445; Chlorocebus aethiops): Interestingly, we found that PI4P, the product of PI4KB catalysis, creates a lipid microenvironment that is required for SARS-CoV S-mediated entry.
- PI4KB up-regulates Receptor_mediated_ endocytosis (phenotype) (indirect).
  Evidence (PMID 22253445; Chlorocebus aethiops, Vero cell): PI4KB knockdown inhibits SARS-CoV S-mediated entry, whereas PI3KR1 knockdown increases SARS-CoV S-mediated entry
- TGFb (protein family: TGFB1, TGFB3, TGFB2) increases the expression of SMAD3/SMAD4 (complex) by transcriptional regulation (indirect).
  Evidence (PMID 30017632; Homo sapiens): Transforming growth factor-β1 (TGF-β1) is considered as a crucial mediator in tissue fibrosis and causes tissue scarring largely by activating its downstream small mother against decapentaplegic (Smad) signaling. Different TGF-β signalings play different roles in fibrogenesis. TGF-β1 directly activates Smad signaling which triggers pro-fibrotic gene overexpression. Excessive studies have demonstrated that dysregulation of TGF-β1/Smad pathway was an important pathogenic mechanism in tissue fibrosis. Smad2 and Smad3 are the two major downstream regulator that promote TGF-β1-mediated tissue fibrosis, while Smad7 serves as a negative feedback regulator of TGF-β1/Smad pathway thereby protects against TGF-β1-mediated fibrosis.
- TGFb (protein family) up-regulates the activity of TGFBR2 by binding.
  Evidence (PMID 22703233; Homo sapiens, macrophage): TGFbeta signals are transmitted via a cell surface receptor complex consisting of the TGFbeta type I receptor (TbetaRI) and TGFbeta type II receptor (TbetaRII). To initiate signal transduction, TGFbeta binds to TbetaRII, which in turn recruits TbetaRI, leading to the formation of a tetrameric receptor complex.
  Evidence (PMID 22326956; Homo sapiens): TGF-beta signaling mediates a wide range of biological activities in development and disease. TGF-beta ligands signal through heterodimeric type I and type II receptors (TGF-beta receptor type I [TbetaRI, also known as ALK5 and TGFBR1] and TbetaRII) that are members of the serine/threonine kinase family.
- TGFb (protein family) up-regulates SMAD3 (indirect); target in SMAD3/SMAD4.
  Evidence (PMID 12524424; Homo sapiens): Because tgf-beta inhibits adipogenesis by signaling through smad3, we examined physical and functional interactions of smad3 and smad4 with c/ebpbeta, c/ebpdelta, and ppargamma2.
- PAMPs (stimulus) up-regulates AP-2/clathrin vescicle (complex) (indirect).
  Evidence (PMID 25720354; Homo sapiens): APCs have several cell surface receptors that facilitate antigen entry into antigen-processing compartments through clathrin-mediated endocytosis.
- PAMPs (stimulus) up-regulates TLRs (protein family) (indirect).
  Evidence (PMID 20404851; Homo sapiens): the discovery of Toll-like receptors (TLRs) in the mid-1990s showed that pathogen recognition by the innate immune system is instead actually specific, relying on germline-encoded pattern-recognition receptors (PRRs) that have evolved to detect components of foreign pathogens referred to as pathogen-associated molecular patterns (PAMPs)
- PAMPs (stimulus) up-regulates the activity of NLRP3 inflammasome (complex) (indirect).
  Evidence (PMID 16037825): Among these sensors, members of the evolutionary conserved NLRs, together with AIM2 and pyrin, can assemble into a multimeric protein complex that is called the inflammasome (see poster).  An inflammasome assembles in response to a diverse range of pathogen-associated or danger-associated molecular patterns (PAMPs or DAMPs). The inflammasome platform leads to activation of caspase-1 through proximity-induced self-cleavage
- Viral_replication (stimulus) up-regulates Viral_dsRNA (stimulus) (indirect).
  Evidence (PMID 31226023; Homo sapiens): Double-stranded RNA (dsRNA), a common intermediate during the replication of DNA and RNA viruses.
- ER stress (stimulus) up-regulates BCL2L11 (indirect).
  Evidence (PMID 22492984; Homo sapiens): Exposure to stress results in the induction of bh3-only proteins, which neutralise the pro-survival proteins
- ER stress (stimulus) up-regulates BID (indirect).
  Evidence (PMID 22492984; Homo sapiens): Exposure to stress results in the induction of bh3-only proteins, which neutralise the pro-survival proteins
- ER stress (stimulus) up-regulates ERN1 (indirect).
  Evidence (PMID 18065414; Homo sapiens): Our findings suggest that MTHFR is up-regulated by ER stress and that this effect is mediated by IRE1 and c-Jun.
- ER stress (stimulus) up-regulates ATF4 (indirect).
  Evidence (PMID 23205607; Homo sapiens): Reporter gene analyses using the 5'-promoter region of FGF19 revealed that a functional AARE (amino-acid-response element) was localized in this region, and this site was responsible for inducing its transcription through ATF4 (activating transcription factor 4), which is activated in response to ER stress
- phosphatidylinositol 4-phosphate (small molecule) up-regulates Receptor_mediated_ endocytosis (phenotype) (indirect).
  Evidence (PMID 22253445; Chlorocebus aethiops): Further research suggested that PI4P plays an essential role in SARS-CoV spike-mediated entry, which is regulated by the PI4P lipid microenvironment.
- SDCBP (Syntenin-1) up-regulates the activity of p38 (protein family) (indirect).
  Evidence (PMID 25122212; Chlorocebus aethiops, Vero cell): Overall, these results support the hypothesis that the interaction of E protein PBM with syntenin facilitates the recruitment of syntenin in the cytosol and leads to p38 MAPK activation.
- TMPRSS2 (Transmembrane protease serine 2) up-regulates the activity of S (Spike glycoprotein, Severe acute respiratory syndrome coronavirus 2) by cleavage.
  Evidence (PMID 32142651; Homo sapiens): Here, we demonstrate that SARS-CoV-2 uses the SARS-CoV receptor ACE2 for entry and the serine protease TMPRSS2 for S protein priming. The Cellular Serine Protease TMPRSS2 Primes SARS-2- S for Entry, and a Serine Protease Inhibitor Blocks SARS-CoV-2 Infection of Lung Cells
- TMPRSS2 up-regulates the activity of S (Spike glycoprotein, Severe acute respiratory syndrome-related coronavirus) by cleavage.
  Evidence (PMID 32142651; Homo sapiens): Here, we demonstrate that SARS-CoV-2 uses the SARS-CoV receptor ACE2 for entry and the serine protease TMPRSS2 for S protein priming.
- BCL2L11 (Bcl-2-like protein 11) down-regulates the activity of BCL2L1 by binding.
  Evidence (PMID 18498746; Homo sapiens, HEK-293 cell): Bim can induce apoptosis by interacting with anti-apoptotic members of the bcl2 family, including bcl2, bcl-xl and mcl-1.Bim binds bcl-2, bcl2l1, bcl2l2, mcl1 and a1 tightly.
- BCL2L11 up-regulates Apoptosis (phenotype) (indirect).
  Evidence (PMID 17960585; Homo sapiens, HEP-3B cell): Transforming growth factor-beta (TGF-beta) signaling is known to depend on the formation of Smad2/3-Smad4 transcription regulatory complexes. Functional analysis revealed that Smad3 and Smad4 were the predominant mediators of TGF-beta-induced apoptosis in Hep3B cells. We provide evidence that up-regulation of Bcl-2-interacting mediator of cell death (Bim), under the transcriptional control of Smad3-Smad4 signaling, is crucial to TGF-beta-induced apoptosis in Hep3B cells.
- BCL2L11 down-regulates BCL2L1 by binding.
  Evidence (PMID 15694340; Homo sapiens): Bim can induce apoptosis by interacting with anti-apoptotic members of the bcl2 family, including bcl2, bcl-xl and mcl-1.Bim binds bcl-2, bcl2l1, bcl2l2, mcl1 and a1 tightly.
- BCL2L11 up-regulates the activity of BAX by binding.
  Evidence (PMID 22492984; Homo sapiens): Bim, and puma bind with high affinity to all pro-survival proteins
  Evidence (PMID 11997495; Homo sapiens, HEK-293 cell): We have shown that the interaction of the bims and bimad isoforms with bax leads to a conformational change in this protein analogous to that triggered by the bh3-only protein bid.We find short peptides representing the alpha-helical bh3 domains of bid or bim are capable of inducing oligomerization of bak and bax to release cytochrome.
  Evidence (PMID 17289999; Homo sapiens): Contrary to the direct-activation model, we show that Bax and Bak can mediate apoptosis without discernable association with the putative BH3-only activators (Bim, Bid, and Puma), even in cells with no Bim or Bid and reduced Puma. Our results indicate that BH3-only proteins induce apoptosis at least primarily by engaging the multiple pro-survival relatives guarding Bax and Bak
  Evidence (PMID 12242151; Mus musculus): We find short peptides representing the alpha-helical BH3 domains of BID or BIM are capable of inducing oligomerization of BAK and BAX to release cytochrome c.
- BCL2L11 down-regulates the activity of BCL2 by binding.
  Evidence (PMID 15694340; Homo sapiens, HEK-293 cell): Apoptosis is initiated when Bcl-2 and its prosurvival relatives are engaged by proapoptotic BH3-only proteins via interaction of its BH3 domain with a groove on the Bcl-2-like proteins. These interactions have been considered promiscuous, but our analysis of the affinity of eight BH3 peptides for five Bcl-2-like proteins has revealed that the interactions vary over 10,000-fold in affinity, and accordingly, only certain protein pairs associate inside cells. Bim and Puma potently engaged all the prosurvival proteins comparably. Bad, however, bound tightly to Bcl-2, Bcl-xL, and Bcl-w but only weakly to A1 and not to Mcl-1.
  Evidence (PMID 18498746; Homo sapiens, HEK-293 cell): We show that mutation of the phosphorylation site Thr-112 causes decreased binding of Bim to the antiapoptotic protein Bcl2 and can increase cell survival.
- BCL2L11 down-regulates BCL2 by binding.
  Evidence (PMID 15694340; Homo sapiens): Bim can induce apoptosis by interacting with anti-apoptotic members of the bcl2 family, including bcl2, bcl-xl and mcl-1.. Bim binds prosurvival proteins comparably. The members that promote cell survival, including mammalian bcl-2, bcl-xl,bcl-w, mcl-1, and a1
- ERN1 (Serine/threonine-protein kinase/endoribonuclease IRE1) up-regulates the activity of ERN1 by phosphorylation at Tyr628 (EHPNVIRyFCTEKDR).
  Evidence (PMID 25968568; in vitro): IRE1 transduces the unfolded protein response by splicing XBP1 through its C-terminal cytoplasmic kinase-RNase region. IRE1 autophosphorylation is coupled to RNase activity through formation of a back-to-back dimer, although the conservation of the underlying molecular mechanism is not clear from existing structures.

Genes: 3a, 3b, 6, 7a, 7b, 8a, 8b, 9b, ACE, ACE2, AGT, AGTR1, AGTR2, AKT1, AKT2, AKT3, AP2A2, AP2B1, AP2M1, AP2S1, APAF1, ATF2, ATF4, ATF6, BAD, BAX, BCL2, BCL2L1, BCL2L11, BID, CASP1, CASP3, CASP6, CASP8, CASP9, CCL2, CHUK, CLTA, CLTB, CLTC, CLTCL1, CREB1, CSNK2A1, CTSB, CTSL, CYCS, DDIT3, DDX1, DDX21, E, EGF, EGFR, EIF2AK2, EIF2AK3, EIF2S1, EIF4E, EIF4EBP1, EP300, ERN1, FADD, FAS, FASLG, FLNA, FOS, G3BP1, G3BP2, GRB2, HSPA5, IFIH1, IFITM1, IFITM2, IFITM3, IFITM5, IFNA1, IFNA10, IFNA14, IFNA16, IFNA17, IFNA2, IFNA21, IFNA4, IFNA5, IFNA6, IFNA7, IFNA8, IFNAR1, IFNAR2, IFNB1, IFNK, IFNW1, IKBKB, IKBKE, IKBKG, IL18, IL1B, IL6, IRF3, IRF9, JAK1, JUN, KRAS, LARP4B, M, MAP2K1, MAP2K2, MAP2K3, MAP2K4, MAP2K6, MAP2K7, MAP3K1, MAP3K7, MAPK1, MAPK10, MAPK11, MAPK12, MAPK13, MAPK14, MAPK3, MAPK8, MAPK9, MAS1, MAVS, MCL1, MYD88, N, NFKB1, NFKBIA, NLRP3, ORF4b, PABPC1, PARP1, PI4KB, PIK3CA, PIK3R1, PPP1CC, PPP1R15A, PPP2CA, PRKACA, PYCARD, RACK1, RAF1, RELA, REN, RIGI, RIPK1, S, SACM1L, SDCBP, SERPINE1, SMAD3, SMAD4, SMAD7, SOS1, STAT1, STAT2, STING1, TBK1, TGFB1, TGFB2, TGFB3, TGFBR1, TGFBR2, TICAM1, TLR1, TLR10, TLR2, TLR3, TLR4, TLR5, TLR6, TLR7, TLR8, TLR9, TMPRSS2, TNF, TNFRSF1A, TRADD, TRAF3, TRAF6, TYK2, XBP1, rep